Ribosomal RNA large subunit methyltransferase I (rlmI, b0967, UniProt P75876); also called 23S rRNA m5C1962 methyltransferase, rRNA (cytosine-C(5)-)-methyltransferase rlmI

Organism: Escherichia coli K-12 MG1655
EC: 2.1.1.191
Location: Cytoplasm (Potential)
General function: Involved in RNA binding
Specific function: Specifically methylates the cytosine at position 1962 (m5C1962) of 23S rRNA. Methylation occurs before assembly of 23S rRNA into 50S subunits

Metabolites
S-Adenosylhomocysteine

Gene Ontology
Function: binding; nucleic acid binding; RNA binding

References
PMID 9278503, PMID 16738553, PMID 8905232, PMID 18786544